Compound: Isosinomenine
KEGG compound C17899

Properties:
Formula: C19H23NO4
Exact mass: 329.1627
Mol weight: 329.39

Cross-references:
PubChem: 96024132
NIKKAJI: J14.006F
